A biochemical reaction

## Equation
sn-Glycero-3-phospho-1-inositol + H2O <=> Glycerol + Inositol 1-phosphate

## Compounds
* H2O (C00001, H2O)
* Glycerol (C00116, C3H8O3)
* Inositol 1-phosphate (C01177, C6H13O9P)
* sn-Glycero-3-phospho-1-inositol (C01225, C9H19O11P)

## Substrate-product pairs
* Glycerol / sn-Glycero-3-phospho-1-inositol (RC00017)
* Inositol 1-phosphate / sn-Glycero-3-phospho-1-inositol (RC00425)

This reaction is sn-glycero-3-phospho-1-inositol inositolphosphohydrolase.
KEGG reaction R03331

## Enzymes
* glycerophosphoinositol inositolphosphodiesterase (EC 3.1.4.43)

## Cross-references
* RHEA: 14036
